Drug: Dimazole dihydrochloride (JAN)
KEGG drug D01702
Also called: Asterol (TN)

## Properties
Formula: C15H23N3OS. 2HCl
Exact mass: 365.1095
Mol weight: 366.35

## Efficacy
Antifungal

## Classification
Anatomical Therapeutic Chemical (ATC) classification > D DERMATOLOGICALS > D01 ANTIFUNGALS FOR DERMATOLOGICAL USE > D01A ANTIFUNGALS FOR TOPICAL USE > D01AE Other antifungals for topical use > D01AE17 Dimazole

## Comment
ATC code: D01AE17

## Cross-references
CAS: 136-96-9
PubChem: 7848765
LigandBox: D01702
